Source: MetaCyc pathway diagram

Processes:
1. tetrachloroethene + A(H2) => H+ + chloride + A + trichloroethene
2. trichloroethene + A(H2) => A + cis-1,2-dichloroethene + H+ + chloride
   catalysed by: PceC
3. A(H2) + cis-1,2-dichloroethene => chloride + H+ + chloroethene + A
4. A(H2) + chloroethene => ethene + H+ + chloride + A
   catalysed by: vinyl chloride reductase (VcrB, VcrA)

This is the pathway tetrachloroethene degradation

Identifier: PCEDEG-PWY
